MNXR99149: Fatty-acid-CoA ligase (tetradecenoate transport via vectoral Co-A coupling)

Reaction: PMF [side 1] + diphosphate [side 1] + H(+) [side 1] + a tetradecenoyl-CoA (n-C14:1CoA) [side 1] + AMP [side 1] = PMF [side 2] + (9E)-tetradecenoic acid [side 2] + ATP [side 1] + CoA [side 1]
Mass and charge balanced. Transport between compartments.
Compounds:
- PMF (MNXM01; mnx:PMF), H, charge 1, SMILES [H+]
- diphosphate (MNXM11; chebi:33019), HO7P2, charge -3, SMILES [H]OP(=O)([O-])OP(=O)([O-])[O-]
- H(+) (MNXM1; mnx:PROTON), H, charge 1, SMILES [H+]
- a tetradecenoyl-CoA (n-C14:1CoA) (MNXM2290; metacycM:CPD0-2228), C35H56N7O17P3S, charge -4, SMILES CCCCCCC=CCCCCCC(=O)SCCNC(=O)CCNC(=O)[C@H](O)C(C)(C)COP(=O)([O-])OP(=O)([O-])OC[C@H]1O[C@@H](N2C=NC3=C2N=CN=C3N)[C@H](O)[C@@H]1OP(=O)([O-])[O-]
- AMP (MNXM728294; chebi:456215), C10H12N5O7P, charge -2, SMILES NC1=NC=NC2=C1N=CN2[C@@H]1O[C@H](COP(=O)([O-])[O-])[C@@H](O)[C@H]1O
- (9E)-tetradecenoic acid (MNXM1364443; chebi:131381), C14H26O2, charge 0, SMILES CCCC/C=C/CCCCCCCC(=O)O
- ATP (MNXM3; chebi:30616), C10H12N5O13P3, charge -4, SMILES NC1=NC=NC2=C1N=CN2[C@@H]1O[C@H](COP(=O)([O-])OP(=O)([O-])OP(=O)([O-])[O-])[C@@H](O)[C@H]1O
- CoA (MNXM727276; chebi:57287), C21H32N7O16P3S, charge -4, SMILES CC(C)(COP(=O)([O-])OP(=O)([O-])OC[C@H]1O[C@@H](N2C=NC3=C2N=CN=C3N)[C@H](O)[C@@H]1OP(=O)([O-])[O-])[C@@H](O)C(=O)NCCC(=O)NCCS

The same reaction in each source database:
- BiGG FACOAL141t2pp (Fatty-acid-CoA ligase (tetradecenoate transport via vectoral Co-A coupling)): AMP C10H12N5O7P [cytosol] + H+ [cytosol] + Diphosphate [cytosol] + Tetradecenoyl-CoA (n-C14:1CoA) [cytosol] = ATP C10H12N5O13P3 [cytosol] + Coenzyme A [cytosol] + H+ [periplasm] + Tetradecenoate (n-C14:1) [periplasm]
